Methionine restriction - Association with redox homeostasis and implications on aging and diseases
Methionine restriction - Association with redox homeostasis and implications on aging and diseases. Julia Jelleschitz, et al. Redox Biol. 2022 Nov;57:102464. PMC9508608, F1

Schematic methionine metabolism (modified according to Parkhitko et al. []). The methionine metabolism can be divided into three main parts. In the methionine cycle the essential amino acid methionine is converted by methionine adenosyltransferase to S-adenosylmethionine (SAM), a principal methyl donor. SAM can be demethylated to S-adenosylhomocysteine and hydrolized to homocysteine by the S-adenosylhomocysteine hydrolase. Homocysteine can be either remethylated back to methionine through the folate cycle or by betaine homocysteine methyltransferase. Another pathway is the transsulfuration of homocysteine. In this route homocysteine is needed for the synthesis of l-cystathionine by cystathionine-β-synthase. l-cystathionine can be hydrolyzed by the cystathionine-γ-lyase to cysteine, a precursor for taurine, pyruvate and glutathione, which is important for the redox balance. As side product of both enzymes, hydrogen sulfide is built. Another possibility to regenerate methionine is through the salvage pathway. Thereby SAM is decarboxylated and serves as aminopropylgroup donor for the synthesis of polyamines like spermidine and spermine. For this synthesis putrescine is formed in parallel through arginase and ornithine decarboxylase activity and then synthesized to spermine and spermidine. The needed decarboxylated SAM here is thereby converted to 5′-methylthioandenosine and synthesized back to methionine. AdoMet = S-adenosylmethionine, ARG = arginase, BHMT = betaine homocysteine methyltransferase, CBS = cystathionine-β-synthase, CGL = cystathionine-γ-lyase, dcSAM = decarboxylated SAM, GSH = glutathione, GSSG = glutathione disulfide, H2S = hydrogen sulfide, MAT = methionine adenosyltransferase, MS = methionine synthase, MT = methyltransferase, MTA = 5′-methylthioandenosine, ODC = ornithine decarboxylase, SAH = S-denosylhomocysteine, SAHH/AHCY = S-adenosylhomocysteine hydrolase, SAM = S-adenosylmethionine, SMS = spermine synthase, SRM = spermidine synthase.

Possible Homo sapiens genes, matched automatically to the figure's text: HLA-DRB1, BHMT, CBS, SMS, SRM
Possible Mus musculus genes, matched automatically to the figure's text: Bhmt, Cbs, Sms, H2-S, Srm
